Organism: Caenorhabditis elegans

Ligands in cell-cell communication lists:
1. mab-20 (Semaphorin-2A): listed by Armingol 2022; Cell migration; secreted; Semaphorin (axon guidance) to CAMs (co-receptor); literature supported

Receptor: lad-2